Reaction: UDPglucuronate + Clozapine <-> UDP + Clozapine beta-D-glucuronide (SABIO-RK)

Homo sapiens: glucuronosyltransferase (EC 2.4.1.17), UGT1A4 (P22310). Source: UDP-glucuronosyltransferase 1A4 polymorphisms in a Japanese population and kinetics of clozapine glucuronidation (PMID 15708967).
  Clozapine + UDPglucuronate => UDP + Clozapine beta-D-glucuronide; tissue liver; rate law Substrate inhibition; recombinant; pH 8.4, 37 °C; Vmax 2.008e-08 ± 2.8e-09 mol s^-1 g^-1, Km(Clozapine) 4.918e-05 ± 1.39e-05 M, concentration(Clozapine) 0 to 0.0005 M, concentration(UDPglucuronate) 0.0005 M, Vmax/Km(Clozapine) 0.0004233 ± 8e-05 mol s^-1 g^-1, concentration(unknown compound) 1 mg/ml
  UDPglucuronate + Clozapine => Clozapine beta-D-glucuronide + UDP; tissue liver
  UDPglucuronate + Clozapine => Clozapine beta-D-glucuronide + UDP; tissue liver; rate law Michaelis-Menten; recombinant; pH 8.4, 37 °C; concentration(unknown compound) 1 mg/ml, concentration(Clozapine) 2.5e-05 to 0.0002 M, concentration(UDPglucuronate) 0.0005 M, Km(Clozapine) 0.000285 M
  UDPglucuronate + Clozapine => Clozapine beta-D-glucuronide + UDP; tissue liver; rate law Michaelis-Menten; recombinant; pH 8.4, 37 °C; concentration(UDPglucuronate) 0.000125 to 0.0005 M, Km(UDPglucuronate) 6.6e-05 M, concentration(unknown compound) 1 mg/ml, concentration(Clozapine) 0.0002 M